ZNF226
Organism: Homo sapiens
Identifier: Q9NYT6
Protein name: Zinc finger protein 226

Regulation collected from pathway and interaction resources:
Transcription factors without a cited paper, each regulates transcription of ZNF226: STAT1 [KEGG, PAZAR, DoRothEA confidence A]
hsa-miR-373-3p targets the mRNA of ZNF226 [miRecords; PMID 15685193]

Intercellular roles and location: intracellular